Organism: Comamonadaceae
Source: RegPrecise 3
Regulator type: Transcription factor
Regulation mode: repressor
Genomes: Polaromonas sp. JS666 (7 genes); Rhodoferax ferrireducens DSM 15236 (4 genes); Polaromonas naphthalenivorans CJ2 (8 genes); Acidovorax avenae subsp. citrulli AAC00-1 (7 genes); Delftia acidovorans SPH-1 (4 genes)
Most common sites: ATAATGCAACTAGATTGCGTTAT, ATAATGCAACTGAATTGCGATAT, TTAACGCAACTCAATTGCAATAA, TTATTGCAATTGAGTTGCGTTAA, ATATCGCAATTCAGTTGCATTAT, ATAATGCAACCTGATTGCGATAG

Regulated gene orthologs, most conserved first:
- zur (Zinc uptake regulation protein Zur): 5 of 5 genomes (Bpro_1677, Rfer_2054, Pnap_1145, Aave_2813, Daci_3951)
- Aave_2810 (Conserved hypothetical protein): 4 of 5 genomes (Bpro_1680, Pnap_1148, Aave_2810, Daci_3950)
- COG2884 (ABC transporter-related protein): 3 of 5 genomes (Bpro_1678, Pnap_1146, Aave_2812)
- COG4591 (Predicted ABC transport system, permease protein): 3 of 5 genomes (Bpro_1679, Pnap_1147, Aave_2811)
- PF11736 (Lipoprotein, putative): 3 of 5 genomes (Bpro_1681, Pnap_1149, Aave_2809)
- COG4531 (Predicted zinc-binding periplasmic protein): 3 of 5 genomes (Bpro_1682, Aave_2808, Daci_3949)
- omr (Predicted zinc-regulated TonB-dependent outer membrane transporter): 3 of 5 genomes (Bpro_1683, Aave_2807, Daci_3948)
- znuC (Zinc ABC transporter, ATP-binding protein ZnuC): 2 of 5 genomes (Rfer_2053, Pnap_1144)
- znuB (Zinc ABC transporter, inner membrane permease protein ZnuB): 2 of 5 genomes (Rfer_2052, Pnap_1143)
- znuA (Zinc ABC transporter, periplasmic-binding protein ZnuA): 2 of 5 genomes (Rfer_2051, Pnap_1142)

Regulog: Zur - Comamonadaceae
Biological process: Zinc homeostasis
Effector: Zinc ion, (Zn2+)
Regulator family: FUR
